Sarcosine
Rattus norvegicus, Comparative Toxicogenomics Database, MeSH D012521

Effects on cell and tissue processes:
- [acetosulfame affects amine metabolic process] which results in decreased abundance of Sarcosine, in Feces (PMID 35588986)
- [Acetaminophen affects amino acid biosynthetic process] which results in decreased abundance of Sarcosine, in Plasma (PMID 32479839)
- [bromobenzene affects amino acid biosynthetic process] which results in increased abundance of Sarcosine, in Plasma (PMID 32479839)
- [methylmercuric chloride affects amino acid biosynthetic process] which results in decreased abundance of Sarcosine, in Feces (PMID 31918252)
